ATP2A1 (Homo sapiens): relations recorded in Comparative Toxicogenomics Database
This database curates links between chemicals and genes. Its gene-to-gene pairs are inferred by rule, often only because both genes are linked to the same chemical, so the cited papers may not show a direct effect.

ATP2A1 controls expression of ABCB1 [PMID 25576094].
ATP2A1 is affected by Ammothamnine [PMID 33241020]; acetylsalicylic acid [PMID 11906190]; acrolein [PMID 32845096]; acrylamide [PMID 32763439]; aflatoxin B1 [PMID 30157460]; aristolochic acid A [PMID 33212167]; bis(2-ethylhexyl) phthalate [PMID 31163220, 36005737]; bisphenol A [PMID 28582417]; cadmium dichloride [PMID 21457566]; cisplatin [PMID 27392435]; methylarsonous acid [PMID 24625837]; ozone [PMID 32845096]; quercetin [PMID 21632981]; silicon dioxide [PMID 25895662]; sodium arsenite [PMID 33241020]; sulindac [PMID 11906190]; testosterone [PMID 33359661]; tris(2-butoxyethyl) phosphate [PMID 29024780]; urethane [PMID 28818685]; valproic acid [PMID 29154799].